Possible Homo sapiens genes, matched automatically to the figure's text: RARA, GNAL, GNAS

Caption: The mechanisms increasing the intracellular glucose level on insulin stimulation and GS desensitization in 3T3-L1 cells. In the basal state (Control), insulin stimulation does not result in increased intracellular free glucose, because glucose transport and its utilization are in equilibrium. In experiments where GS is resistant to insulin stimulation (dGS), insulin augments glucose transport, which exceeds the rate of glucose utilization. Hence, an increase in free glucose is measured. IR, insulin receptor; GLUT, glucose transporters; GS, glycogen synthase; dGS, desensitized glycogen synthase. The red arrow in combination with + indicates stimulation, red arrow with ┴ designates inhibition. Short black arrows indicate insulin signaling and long black arrows indicate glucose pathway. Blue arrow indicates increased glucose level.
Paper: Insulin Induces an Increase in Cytosolic Glucose Levels in 3T3-L1 Cells with Inhibited Glycogen Synthase Activation. Helena H. Chowdhury, et al. Int J Mol Sci. 2014 Oct;15(10):17827-17837. PMC4227192, F4
Pathway figure: The mechanisms increasing the intracellular glucose level on insulin stimulation and GS desensitization in 3T3-L1 cells
